Reaction: Coenzyme A + 2-Hydroxyglutarate <-> H2O + Glyoxylate + Propanoyl-CoA (SABIO-RK)